MNXR96484: Carbamoyl phosphate phosphotransferase, endoplasmic reticulum

Reaction: D-glucose (MNXM1364061) + carbamoyl phosphate (MNXM138) + H(+) (MNXM1) = D-glucose 6-phosphate (MNXM1364111) + CO2 (MNXM13) + NH4(+) (MNXM729302)
Mass and charge balanced.
Compounds:
- D-glucose (MNXM1364061; chebi:4167), C6H12O6, charge 0, SMILES OC[C@H]1OC(O)[C@H](O)[C@@H](O)[C@@H]1O
- carbamoyl phosphate (MNXM138; chebi:58228), CH2NO5P, charge -2, SMILES [H]N([H])C(=O)OP(=O)([O-])[O-]
- H(+) (MNXM1; mnx:PROTON), H, charge 1, SMILES [H+]
- D-glucose 6-phosphate (MNXM1364111; chebi:61548), C6H11O9P, charge -2, SMILES O=P([O-])([O-])OC[C@H]1OC(O)[C@H](O)[C@@H](O)[C@@H]1O
- CO2 (MNXM13; chebi:16526), CO2, charge 0, SMILES O=C=O
- NH4(+) (MNXM729302; chebi:28938), H4N, charge 1, SMILES [H][N+]([H])([H])[H]

The same reaction in each source database:
- BiGG CBPPer (Carbamoyl phosphate phosphotransferase, endoplasmic reticulum): D-Glucose 6-phosphate + CO2 CO2 + Ammonium = H+ + Carbamoyl phosphate + D-Glucose
- VMH CBPPer: h + D-glucose + Carbamoyl phosphate => Carbon dioxide + Ammonium + D-Glucose 6-phosphate
